(S)-2-hydroxystearate:NAD+ oxidoreductase
KEGG reaction R03022

Equation:
(S)-2-Hydroxystearate + NAD+ <=> 2-Oxooctadecanoic acid + NADH + H+

Compounds:
  NAD+ (C00003, C21H28N7O14P2)
  NADH (C00004, C21H29N7O14P2)
  H+ (C00080, H)
  2-Oxooctadecanoic acid (C00869, C18H34O3)
  (S)-2-Hydroxystearate (C03045, C18H36O3)

Substrate-product pairs:
  NAD+ / NADH (RC00001)
  2-Oxooctadecanoic acid / (S)-2-Hydroxystearate (RC00031)

Enzymes:
  (S)-2-hydroxy-fatty-acid dehydrogenase (EC 1.1.1.99)

Cross-references:
  RHEA: 11387
